A compound

Properties
- Formula: C2H5O5P
- Exact mass: 139.9875
- Mol weight: 140.03

Reactions
- Dihydroneopterin phosphate <=> 6-(Hydroxymethyl)-7,8-dihydropterin + this compound (R11718, EC 4.1.2.59)

The compound described above: Glycolaldehyde phosphate
KEGG compound C21614

Cross-references
- CAS: 870-55-3
- PubChem: 340650278
